Fructose and mannose metabolism in an unnamed organism
Subsystem of iRhto1108C (BioModels MODEL2408140001), a genome-scale metabolic model of an unnamed organism. It holds 10 reactions and 11 genes.
The model assigns no subsystems; reactions are grouped by the KEGG pathway of their KEGG reaction, so a group may be only a fragment of its pathway.

- D-fructose 1-phosphate <-> dihydroxyacetone phosphate + D-glyceraldehyde in the cytoplasm. D-fructose 1-phosphate D-glyceraldehyde-3-phosphate-lyase (EC 4.1.2.13), encoded by FBA1 [rt7052].
- dihydroxyacetone phosphate <-> glyceraldehyde 3-phosphate in the cytoplasm. triose-phosphate isomerase (EC 5.3.1.1), encoded by TPI1 [rt0932].
- NAD + D-glucitol -> D-fructose + H+ + NADH in the cytoplasm. D-sorbitol dehydrogenase (D-fructose producing) (EC 1.1.1.14), encoded by SOR1 [rt4606] or SOR2,SOR1 [rt8084].
- GTP + H+ + D-mannose 1-phosphate -> GDP-alpha-D-mannose + diphosphate in the cytoplasm. mannose-1-phosphate guanylyltransferase (EC 2.7.7.13), encoded by PSA1 [rt6588].
- GDP-alpha-D-mannose -> GDP-4-dehydro-6-deoxy-D-mannose + H2O in the cytoplasm. GPD-D-mannose dehydratase (EC 4.2.1.47), encoded by rt2621 or rt3255.
- D-mannose 1-phosphate <-> D-mannose 6-phosphate in the cytoplasm. phosphomannomutase (EC 5.4.2.8), encoded by SEC53 [rt0873].
- ATP + D-fructose 1-phosphate -> ADP + D-fructose 1,6-bisphosphate + H+ in the cytoplasm. fructose-1-phosphate kinase (EC 2.7.1.56), no gene assigned.
- H+ + L-rhamnonate <-> H2O + L-rhamnono-1,4-lactone in the cytoplasm. L-Rhamnono dehydratase (L-rhamnono-1,4-lactone forming) (EC 3.1.1.65), encoded by rt1893.
- H2O + 1,4-beta-D-Mannan -> D-mannose in the cytoplasm. 1,4-beta-D-mannan hydrolase (EC 3.2.1.78), encoded by rt0045.
- ATP + D-mannose -> ADP + H+ + D-mannose 6-phosphate in the cytoplasm. hexokinase (D-mannose:ATP) (EC 2.7.1.1), encoded by HXK2 [rt3614].